IRX1 (Homo sapiens): relations recorded in Comparative Toxicogenomics Database
Pathway Commons computed the links between genes from records about chemicals. Many just mean that two genes share a chemical or a treatment in the cited papers.

IRX1 has its expression controlled by NOG [PMID 27188386].
IRX1 is affected by 5-aza-2'-deoxycytidine [PMID 18559491]; CGP 52608 [PMID 28238834]; N-methyl-4-phenylpyridinium [PMID 24810058]; Resveratrol [PMID 23557933]; aflatoxin B1 [PMID 30157460]; all-trans-retinoic acid [PMID 21934132]; arsenite(3-) [PMID 23974009]; atrazine [PMID 22378314]; belinostat [PMID 26272509, 27188386]; benzo[a]pyrene [PMID 27901495]; bisphenol A [PMID 30951980, 33476716]; cadmium dichloride [PMID 26472689]; copper(II) sulfate [PMID 19549813]; dorsomorphin [PMID 27188386]; entinostat [PMID 26272509, 27188386]; ethylparaben [PMID 37690743]; methylmercury chloride [PMID 23179753, 26272509, 27188386]; nickel atom [PMID 24768652]; panobinostat [PMID 26272509, 27188386]; phenylmercury acetate [PMID 26272509, 27188386]; sodium arsenite [PMID 34032870]; trichostatin A [PMID 24935251, 26272509, 27188386]; triclosan [PMID 30510588]; valproic acid [PMID 23179753, 25192806, 25979313, 27188386, 29154799].
IRX1 is in a complex with RORA.